Pathway figure: Genomic Analysis of the Opi− Phenotype
Paper: Genomic Analysis of the Opi− Phenotype. Leandria C. Hancock, et al. Genetics. 2006 Jun;173(2):621-634. PMC1526532, Figure 1
Text mining of the figure suggests these Homo sapiens genes: MME, PC, PSD2

Caption: S. cerevisiae phospholipid biosynthetic pathway. CDP–DAG is the common precursor for the synthesis of phosphatidylinositol (PI) and PC. PI is made de novo from glucose-6-P but can also be synthesized from exogenously supplied inositol. PC is synthesized de novo from CDP–DAG via a series of methylation reactions carried out by the products of the CHO2 and OPI3 genes. Alternatively, PC can be made via a salvage pathway (Kennedy pathway; highlighted in yellow to facilitate discussion) when E, MME, DME, or C is supplied exogenously. Genes encoding the biosynthetic enzymes are depicted in gray boxes.
